3-dehydroquinate synthase (gene AROB, UniProt Q4JVG2, HMDBP12981); also called DHQS

Organism: Corynebacterium jeikeium K411
EC: 4.2.3.4
Specific function: Catalyzes the conversion of 3-deoxy-D-arabino-heptulosonate 7-phosphate (DAHP) to dehydroquinate (DHQ).
Domains: DHQ_synthase (PF01761)

Pathways
Biosynthesis of amino acids (map01230); Biosynthesis of secondary metabolites (map01110); chorismate biosynthesis; Phenylalanine, tyrosine and tryptophan biosynthesis (map00400)

Associated metabolites
D-Erythrose

Gene Ontology
Biological process: cellular amino acid biosynthetic process; aromatic amino acid family biosynthetic process; chorismate biosynthetic process
Cellular component: cytoplasm
Molecular function: nucleotide binding; metal ion binding; 3-dehydroquinate synthase activity

References
PMID 15968079